Reaction: 1,2-Diacyl-sn-glycerol(20:5(5Z,8Z,11Z,14Z,17Z)/20:5(5Z,8Z,11Z,14Z,17Z)) + Phosphatidylcholine(18:1(9Z)/20:5(5Z,8Z,11Z,14Z,17Z)) = 1-18:1(9Z)-2-lysophosphatidylcholine + Triacylglycerol (20:5(5Z,8Z,11Z,14Z,17Z)/20:5(5Z,8Z,11Z,14Z,17Z)/20:5(5Z,8Z,11Z,14Z,17Z))
Not balanced or not checked.
Compounds:
- 1,2-Diacyl-sn-glycerol(20:5(5Z,8Z,11Z,14Z,17Z)/20:5(5Z,8Z,11Z,14Z,17Z)) (MNXM1091561; biggM:12dgr205n3)
- Phosphatidylcholine(18:1(9Z)/20:5(5Z,8Z,11Z,14Z,17Z)) (MNXM1093773; biggM:pc1819Z205n3)
- 1-18:1(9Z)-2-lysophosphatidylcholine (MNXM1091652; biggM:1agpc181)
- Triacylglycerol (20:5(5Z,8Z,11Z,14Z,17Z)/20:5(5Z,8Z,11Z,14Z,17Z)/20:5(5Z,8Z,11Z,14Z,17Z)) (MNXM1094232; biggM:tag205n3205n3205n3)

The same reaction in each source database:
- BiGG: 1-18:1(9Z)-2-lysophosphatidylcholine + Triacylglycerol (20:5(5Z,8Z,11Z,14Z,17Z)/20:5(5Z,8Z,11Z,14Z,17Z)/20:5(5Z,8Z,11Z,14Z,17Z)) = 1,2-Diacyl-sn-glycerol(20:5(5Z,8Z,11Z,14Z,17Z)/20:5(5Z,8Z,11Z,14Z,17Z)) + Phosphatidylcholine(18:1(9Z)/20:5(5Z,8Z,11Z,14Z,17Z))

Names: Phospholipid: diacylglycerol acyltransferase (20:5(5Z,8Z,11Z,14Z,17Z)/20:5(5Z,8Z,11Z,14Z,17Z)/20:5(5Z,8Z,11Z,14Z,17Z))

Source identifiers: BiGG PLDAGAT_EPA_EPA_EPA_PC_5_c
MetaNetX MNXR161120
